MNXR107300: 3,4-dihydroxy-L-phenylalanine:2-oxoglutarate aminotransferase

Reaction: 2-oxoglutarate + L-dopa = 3-(3,4-dihydroxyphenyl)pyruvate + L-glutamate
Mass and charge balanced.
Compounds:
- 2-oxoglutarate (MNXM1368744; chebi:16810), C5H4O5, charge -2, SMILES O=C([O-])CCC(=O)C(=O)[O-]
- L-dopa (MNXM279; chebi:57504), C9H11NO4, charge 0, SMILES [NH3+][C@@H](CC1=CC=C(O)C(O)=C1)C(=O)[O-]
- 3-(3,4-dihydroxyphenyl)pyruvate (MNXM1887; chebi:29055), C9H7O5, charge -1, SMILES O=C([O-])C(=O)CC1=CC(O)=C(O)C=C1
- L-glutamate (MNXM741173; chebi:29985), C5H8NO4, charge -1, SMILES [NH3+][C@@H](CCC(=O)[O-])C(=O)[O-]
EC numbers: 2.6.1.49 (dihydroxyphenylalanine transaminase)

The same reaction in each source database:
- KEGG R02077 (3,4-dihydroxy-L-phenylalanine:2-oxoglutarate aminotransferase): 3,4-Dihydroxy-L-phenylalanine + 2-Oxoglutarate <=> 3-(3,4-Dihydroxyphenyl)pyruvate + L-Glutamate
- MetaCyc 2.6.1.49-RXN: L-dopa + 2-oxoglutarate <=> 3-(3,4-dihydroxyphenyl)pyruvate + L-glutamate
- Rhea 15273: L-dopa + 2-oxoglutarate = 3-(3,4-dihydroxyphenyl)pyruvate + L-glutamate
- SABIO-RK 2087: 2-Oxoglutarate + L-Dopa = L-Glutamate + 3-(3,4-Dihydroxyphenyl)pyruvate
- ModelSEED rxn01496 (3,4-Dihydroxy-L-phenylalanine:2-oxoglutarate aminotransferase; 3,4-dihydroxy-L-phenylalanine:2-oxoglutarate aminotransferase; DOPA 2-oxoglutarate aminotransferase; DOPAATS; Dihydroxyphenylalanine aminotransferase; L-dopa transaminase; R02077; aspartate-DOPP transaminase (ADT); dihydroxyphenylalanine aminotransferase; dihydroxyphenylalanine transaminase; dopa aminotransferase; dopa transaminase; glutamate-DOPP transaminase (GDT); phenylalanine-DOPP transaminase (PDT)): 2-Oxoglutarate + L-Dopa = L-Glutamate + 3-(3,4-Dihydroxyphenyl)pyruvate
- ModelSEED rxn31987 (Dihydroxyphenylalanine aminotransferase; 3,4-Dihydroxy-L-phenylalanine:2-oxoglutarate aminotransferase; 3,4-dihydroxy-L-phenylalanine:2-oxoglutarate aminotransferase; DOPA 2-oxoglutarate aminotransferase; DOPAATS; L-dopa transaminase; aspartate-DOPP transaminase (ADT); dihydroxyphenylalanine aminotransferase; dihydroxyphenylalanine transaminase; dopa aminotransferase; dopa transaminase; glutamate-DOPP transaminase (GDT); phenylalanine-DOPP transaminase (PDT); rxn56_m): 2-Oxoglutarate + L-Dopa = L-Glutamate + 3-(3,4-Dihydroxyphenyl)pyruvate
